umbelliferone + ATP + H2O = umbelliferone 7-O-phosphate + AMP + phosphate + 2 H(+)
Rhea reaction RHEA:88075

Participants:
- umbelliferone: CHEBI:27510; formula C9H6O3, charge 0; SMILES O=c1ccc2ccc(O)cc2o1
- ATP [ATP(4−)]: CHEBI:30616; formula C10H12N5O13P3, charge -4; SMILES Nc1ncnc2c1ncn2[C@@H]1O[C@H](COP(=O)([O-])OP(=O)([O-])OP(=O)([O-])[O-])[C@@H](O)[C@H]1O
- H2O [water]: CHEBI:15377; formula H2O, charge 0; SMILES O
- umbelliferone 7-O-phosphate [umbelliferone 7-O-phosphate(2-)]: CHEBI:747557; formula C9H5O6P, charge -2
- AMP [adenosine 5'-monophosphate(2−)]: CHEBI:456215; formula C10H12N5O7P, charge -2; SMILES Nc1ncnc2c1ncn2[C@@H]1O[C@H](COP(=O)([O-])[O-])[C@@H](O)[C@H]1O
- phosphate [hydrogenphosphate]: CHEBI:43474; formula HO4P, charge -2; SMILES O=P([O-])([O-])O
- 2 x H(+) [hydron]: CHEBI:15378; formula H, charge 1; SMILES [H+]
Status: approved, chemically balanced.
Comment: Published in: Hsu, C., Tsai, H.Y., Chen, S.D., Chang, C.F. and Su, N.W. Molecular insights into a promiscuous dikinase catalyzing monophosphorylation of structurally diverse natural polyphenols. ACS Catalysis 15 (2025) 13179–13191. DOI:10.1021/acscatal.5c03147
